Possible Homo sapiens genes, matched automatically to the figure's text: CGAS, TBK1, IRF3, OMP

Caption: cGAS‐STING signaling pathway. The presence of cytosolic DNA either through bacterial or viral infections or cellular damage leading to mitochondrial outer membrane permeabilization (MOMP)‐induced mitochondrial DNA (mtDNA) release activates cyclic GMP‐AMP synthase (cGAS). Activated cGAS forms a dimeric cGAS‐DNA complex, which synthesizes cyclic guanosine monophosphate–adenosine monophosphate (cGAMP) from ATP and GTP. cGAMP binds to and activates the endoplasmic reticulum (ER) membrane protein, stimulator of interferon genes (STING), that subsequently recruits TANK‐binding kinase 1 (TBK1). TBK1 phosphorylates and activates the transcription factor interferon regulatory factor 3 (IRF3) leading to the production of type I interferons.
Paper: Targeting immunogenic cell death in cancer. Asma Ahmed, et al. Mol Oncol. 2020 Dec;14(12):2994-3006. PMC7718954, F4
Pathway figure: cGAS‐STING signaling pathway
